Reaction: CO2 (MNXM13) + 3-oxohexadecanoyl-acp (MNXM728603) + ACP (MNXM740696) = O-(S-tetradecanoylpantetheine-4'-phosphoryl)-L-serine residue (MNXM728549) + Malonyl-acyl-carrierprotein- (MNXM731940)
Not balanced or not checked.
Compounds:
- CO2 (MNXM13; chebi:16526), CO2, charge 0, SMILES O=C=O
- 3-oxohexadecanoyl-acp (MNXM728603; seedM:cpd11485)
- ACP (MNXM740696; seedM:cpd11493)
- O-(S-tetradecanoylpantetheine-4'-phosphoryl)-L-serine residue (MNXM728549; chebi:78477), C28H51N3O9PS*2, charge -1, SMILES [*]N[C@@H](COP(=O)([O-])OCC(C)(C)[C@@H](O)C(=O)NCCC(=O)NCCSC(=O)CCCCCCCCCCCCC)C([*])=O
- Malonyl-acyl-carrierprotein- (MNXM731940; seedM:cpd11492)

The same reaction in each source database:
- ModelSEED: Malonyl-acyl-carrierprotein- + Myristoyl-ACPs = CO2 + 3-oxohexadecanoyl-acp + ACP

Names: 3-oxo-palmitoyl-[acyl-carrier protein] synthase; 3-oxoacyl-[acyl-carrier-protein] synthase (n-C16:0); RXN-9539.c; RXN-9539.m; R_3OAS160; RXN-9539.e; beta-ketoacyl-[acyl-carrier-protein] synthase I
EC numbers: 2.3.1.41 (beta-ketoacyl-[acyl-carrier-protein] synthase I)
Source identifiers: ModelSEED rxn25647, ModelSEED rxn25648, ModelSEED rxn34702, ModelSEED rxn38493
MetaNetX MNXR177493
